One subsystem of OptFlux repository model AraGEM, a genome-scale metabolic model of Arabidopsis thaliana: 1 reaction.

- CO2_c [cytosol] ⇌ CO2_p [plastid]. TCP2, no gene assigned.

Subsystem: CO2 fixation